7-Chloro-L-tryptophan (cpd20935) in ModelSEED biochemistry

formula C11H11ClN2O2, charge 0, mass 238.0; SMILES [NH3+][C@@H](Cc1c[nH]c2c(Cl)cccc12)C(=O)[O-]; InChIKey DMQFGLHRDFQKNR-VIFPVBQESA-N

Synonyms: (2S)-2-azaniumyl-3-(7-chloro-1H-indol-3-yl)propanoate

KEGG C19687; MetaCyc CPD-11751; ChEBI 58713

Formed in:
- O2 + L-Tryptophan + H+ + Cl- + FADH2 => 2 H2O + FAD + 7-Chloro-L-tryptophan (rxn16414, EC 1.14.14.7, 1.14.19.9)
Consumed in:
- O2 + 7-Chloro-L-tryptophan => H2O2 + 2-Imino-3-(7-chloroindol-3-yl)propanoate (rxn16404, EC 1.4.3.23)
- 7-Chloro-L-tryptophan => CO2 + 2 H+ + 2-chloro-6-(1H-pyrrol-3-yl)aniline (rxn22144)
- O2 + 7-Chloro-L-tryptophan + Donor-H2 <=> 2 H2O + CO2 + Acceptor + 2-chloro-6-(1H-pyrrol-3-yl)aniline (rxn46922)
- O2 + H+ + Cl- + FADH2 + 7-Chloro-L-tryptophan => 2 H2O + FAD + 6,7-dichloro-L-tryptophan (rxn48205, EC 1.14.19.60)
- O2 + 2 H+ + 7-Chloro-L-tryptophan + Donor-H2 <=> 2 H2O + CO2 + 2-chloro-6-(1H-pyrrol-3-yl)aniline + Sulfur-Acceptors (rxn53049)